Organism: Homo sapiens
Source: CORUM
Cell line: HEK 293 cells
Purification: fluorescent resonance energy transfer
Reference: PMID 28461604

Subunits (2):
- AGTR2 (angiotensin II receptor type 2): Type-2 angiotensin II receptor
- MAS1 (MAS1 proto-oncogene, G protein-coupled receptor): Proto-oncogene Mas

Complex: AGTR2-MAS1 complex
The angiotensin type 2 receptor (AT2R) and the receptor MAS are receptors of the protective arm of the renin-angiotensin system. AT2R and MAS are capable to form heterodimers. Dimerization of the AT2R was abolished when it was mutated at cysteine residue 35. AT2R and MAS stimulation with the respective agonists, Compound 21 or angiotensin-(1-7), significantly induced CX3C chemokine receptor-1 messenger RNA expression. Knockout of a single of these receptors made astrocytes unresponsive for both agonists. The results suggest that MAS and the AT2R form heterodimers and that - at least in astrocytes - both receptors functionally depend on each other (PMID: 28461604).
Synonyms: AT2R-MAS1 complex
Functions: brain renin-angiotensin system; G protein-coupled receptor signaling pathway; regulation of blood pressure; angiotensin-activated signaling pathway
